phosphodiesterase 1A
Class: enzyme
Family: Phosphodiesterases, 3',5'-cyclic nucleotide (PDEs)
Genes: human PDE1A; mouse Pde1a; rat Pde1a

Ligands:
- Endogenous: calmodulin [CALM1|CALM2|CALM3] (activator, activation, non-selective; human)
- Approved drug: crisaborole (inhibitor, inhibition; pIC50 5.2; human; PMID 19303290)
- Approved drug: vinpocetine (inhibitor, inhibition, selective; pIC50 5.1; human; PMID 8557689)
- Lu AF64196 (inhibitor, inhibition; pKi 7.2; human; PMID 28910498)
- SCH51866 (inhibitor, inhibition, selective; pIC50 7.2; human; PMID 8961086)

Rank order of potency: cyclic GMP > cyclic AMP (Human)